Pathway figure: Schematic diagram showing both the pathway for VEGF upregulation though EGFR/ALK gene alteration and its immunosuppressive role
Paper: Atezolizumab in non-squamous non-small cell lung cancer. Takaki Akamine, et al. J Thorac Dis. 2018 Sep;10(Suppl 26):S3155-S3159. PMC6186653, F2
Candidate Homo sapiens genes, from OCR of the figure and alias matching: EGFR, ALK, MTOR

Caption: Schematic diagram showing both the pathway for VEGF upregulation though EGFR/ALK gene alteration and its immunosuppressive role. ALK, anaplastic lymphoma kinase; DC, dendritic cell, EGFR, epidermal growth factor receptor; MDSC, myeloid-derived suppressor cells; T-reg, T-regulatory cells; VEGF, vascular endothelial growth factor.
